Possible Homo sapiens genes, matched automatically to the figure's text: MAP2K1, IL1A, MAPK9, MAPK8, MAP2K6, TGFB1, AKT2, MAPK10, AKT3, MAP2K7, MAPK12, AKT1, MAPK14, MAPK11, IL1B, PI3, MAP2K3, TNF, MAPK13, NFKB1, TGFB2, MAP2K4, TGFB3

Caption: Working model of the signaling pathways involved in the radiation-induced bystander effect. Binding of TNF-α, TGFβ, IGF, IL-1, and IL-8 ligands to the corresponding receptors activate signaling pathways including MEK1/2; mitogen-activated protein kinase kinase (MKK3/6), and p38 kinase (all in blue lines), which lead to COX-2 gene expression. Specific inhibitors of the various signaling pathways, such as Wortmannin (wt) for phosphatidylinositol 3-kinase and N-(α)-tosyl-l-lysine chloromethylketone hydrochloride for the NF-κB can be used to delineate specific signaling routes involved in the bystander phenomenon.
Paper: Mechanism of radiation-induced bystander effect: Role of the cyclooxygenase-2 signaling pathway. Hongning Zhou, et al. Proc Natl Acad Sci U S A. 2005 Oct 11;102(41):14641-14646. PMC1253564, Fig. 8
Pathway figure: Working model of the signaling pathways involved in the radiation-induced bystander effect
